Target: PACC1
Organism: Homo sapiens
Identifier: Q9H813
Protein name: Proton-activated chloride channel

Regulation collected from pathway and interaction resources:
FOXP3 (Forkhead box protein P3) regulates transcription of PACC1 [HTRIdb; PMID 20554955]
Binding partners, no direction known: TMEM147 [HINT, HuRI, IntAct; PMID 33961781, 32296183]

Intercellular roles and location: plasma membrane, transmembrane, transmembrane predicted